MNXR200538: reaction in the MetaNetX namespace

Reaction: avenalumate + NAD(P) + N2 = 3-diazoavenalumate + NAD(P)H
Not balanced or not checked.
Compounds:
- avenalumate (MNXM119539; chebi:231422), C11H9O3, charge -1, SMILES O=C([O-])/C=C/C=C/C1=CC=C(O)C=C1
- NAD(P) (MNXM137; metacycM:NAD-P-OR-NOP), C21H25N7O14P2*, charge -1, SMILES [*]O[C@@H]1[C@H](O)[C@@H](COP(=O)([O-])OP(=O)([O-])OC[C@H]2O[C@@H]([N+]3=CC=CC(C(N)=O)=C3)[C@H](O)[C@@H]2O)O[C@H]1N1C=NC2=C(N)N=CN=C21
- N2 (MNXM51036; chebi:17997), N2, charge 0, SMILES N#N
- 3-diazoavenalumate (MNXM1410610; chebi:229670), C11H7N2O3, charge -1, SMILES [N-]=[N+]=C1C=C(/C=C/C=C/C(=O)[O-])C=CC1=O
- NAD(P)H (MNXM162231; metacycM:NADH-P-OR-NOP), C21H26N7O14P2*, charge -2, SMILES [*]O[C@@H]1[C@H](O)[C@@H](COP(=O)([O-])OP(=O)([O-])OC[C@H]2O[C@@H](N3C=CCC(C(N)=O)=C3)[C@H](O)[C@@H]2O)O[C@H]1N1C=NC2=C1N=CN=C2N

The same reaction in each source database:
- MetaCyc RXN-24102: avenalumate + N2 + NAD(P)+ <= 3-diazoavenalumate + NAD(P)H + H+
